The effects of hrHPV on NFKB signaling
High-Risk Human Papillomavirus Targets Crossroads in Immune Signaling. Bart Tummers, et al. Viruses. 2015 May;7(5):2485-2506. PMC4452916, Figure 3

Schematic representation of the effects of hrHPV on NFκB signaling. The canonical NFκB1 pathway is activated by PRRs and CD40 through TRAF6 and TNFR1 through RIP1. Poly-ubiquitination of TRAF6 and RIP1 recruits the TAB1-TAB2-TAK1 and IKK complexes resulting in the phosphorylation of IKKβ by TAK1. IKKβ phosphorylates IκBα, which is then ubiquitinated by SCF-βTrCP and subsequently degraded, and thereby releases the NFκB1 complex to translocate to the nucleus. CD40 and TNFR2 initiate non-canonical NFκB2 signaling by recruitment of TRAF2/5, cIAP1/2 and TRAF3 to the respective receptor, leading to TRAF3 degradation. This causes NIK to accumulate and activate IKKα to phosphorylate p100. This induces SCF-βTrCP to ubiquitinate p100, leading to the proteosomal processing of p100 into p52, and the subsequent nuclear translocation of NFκB2. In the nucleus NFκB binds to the DNA and is aided by coactivators to initiate gene transcription. HPV utilizes its own encoded E proteins (red) as well as exploits the cellular proteins (red) UCHL1 and IFRD1 to interfere with NFκB1 signaling at multiple positions in the pathway. Green circles indicate K63-linked poly-ubiquitin chains, red circles indicate K48-linked poly-ubiquitin chains, and blue circles indicate linear poly-ubiquitin chains.

Text mining of the figure suggests these Homo sapiens genes: TLR1, TLR2, TLR4, TLR6, TLR5, CD40, FADD, TRAF2, TRAF5, TRAF3, TRAF6, TRADD, RIPK1, TLR3, TLR9, TLR7, SHARPIN, UCHL1, MAVS, RELA, RELB, EGFR, IFRD1, HDAC1, HDAC3
